Uncharacterized protein YfaL (yfaL, b2233, UniProt P45508)

Organism: Escherichia coli K-12 MG1655
General function: cell adhesion involved in biofilm formation

Gene Ontology
Function: cell adhesion involved in biofilm formation; outer membrane